Target: Caspase 8
Class: enzyme
Family: C14: Caspase
Genes: human CASP8; mouse Casp8; rat Casp8

Ligands:
- Z-IETD-FMK (inhibitor, inhibition, selective; human; PMID 10048577)
- compound 4 [PMID: 12408711] (inhibitor, inhibition; pKi 6.1; human; PMID 12408711)
- emricasan (inhibitor, inhibition; pKi 8.3; human; PMID 16250635)